Ethylene + Oxygen + NADH + H+ <=> Ethylene oxide + NAD+ + H2O
KEGG reaction R05444

Equation
Ethylene + Oxygen + NADH + H+ <=> Ethylene oxide + NAD+ + H2O

Compounds
  H2O (C00001, H2O)
  NAD+ (C00003, C21H28N7O14P2)
  NADH (C00004, C21H29N7O14P2)
  Oxygen (C00007, O2)
  H+ (C00080, H)
  Ethylene (C06547, C2H4)
  Ethylene oxide (C06548, C2H4O)

Substrate-product pairs
  NAD+ / NADH (RC00001)
  Ethylene / Ethylene oxide (RC01383)

Pathways
  Chloroalkane and chloroalkene degradation (map00625)
  Metabolic pathways (map01100)
  Microbial metabolism in diverse environments (map01120)

Enzymes
  alkene monooxygenase (EC 1.14.13.69)

Orthologs
  alkene monooxygenase alpha subunit (etnC, K22353)
  alkene monooxygenase beta subunit (etnA, K22354)
  alkene monooxygenase coupling protein (etnB, K22355)
  alkene monooxygenase reductase (etnD, K22356)
  alkene monooxygenase alpha subunit (amoA, K22357)
  alkene monooxygenase beta subunit (amoE, K22358)
  alkene monooxygenase gamma subunit (amoB, K22359)
  alkene monooxygenase ferredoxin subunit (amoC, K22360)
  alkene monooxygenase effector subunit (amoD, K22361)
  alkene monooxygenase ferredoxin reductase component (amoF, K22362)
